Pathway: aristolochene biosynthesis
Organism: Penicillium roqueforti

Class: Sesquiterpene biosynthesis

Sub-pathway: aristolochene from farnesyl diphosphate
Step 1 of 1: Aristolochene synthase, gene prx2, UniProt Q03471, EC 4.2.3.9
  (2E,6E)-farnesyl diphosphate = (+)-aristolochene + diphosphate [RHEA:19825] PMID:15186158, PMID:8440737
  Cofactors: Mg(2+)
  Function: Aristolochene synthase; part of the gene cluster that mediates the biosynthesis of PR-toxin, a bicyclic sesquiterpene belonging to the eremophilane class and acting as a mycotoxin (PubMed:24239699, PubMed:27921136). The first step of the pathway is catalyzed by the aristolochene synthase which performs the cyclization of trans,trans-farnesyl diphosphate (FPP) to the bicyclic sesquiterpene aristolochene (PubMed:15186158, PubMed:24239699, PubMed:8440737). Following the formation of aristolochene, the non-oxygenated aristolochene is converted to the trioxygenated intermediate eremofortin B, via 7-epi-neopetasone (PubMed:24239699, PubMed:26274339). This conversion appears to involve three enzymes, a hydroxysterol oxidase-like enzyme, the quinone-oxidase prx3 that forms the quinone-type-structure in the bicyclic nucleus of aristolochene with the C8-oxo group and the C-3 hydroxyl group, and the P450 monooxygenase ORF6 that introduces the epoxide at the double bond between carbons 1 and 2 (PubMed:24239699, PubMed:27921136). No monoxy or dioxy-intermediates have been reported to be released to the broth, so these three early oxidative reactions may be coupled together (PubMed:24239699). Eremofortin B is further oxidized by another P450 monooxygenase, that introduces a second epoxide between carbons 7 and 11 prior to acetylation to eremofortin A by the acetyltransferase ORF8 (PubMed:16345540, PubMed:24239699, PubMed:27921136). The second epoxidation may be performed by a second P450 monooxygenase (PubMed:24239699). After the acetylation step, the conversion of eremofortin A to eremofortin C and then to PR-toxin requires only two enzymes (PubMed:24239699). First the conversion of eremofortin A to eremofortin C proceeds by oxidation of the side chain of the molecule at C-12 and is catalyzed by the short-chain oxidoreductase prx1 (PubMed:16345540, PubMed:24239699). The cytochrome P450 monooxygenase ORF5 also plays a role in this step (PubMed:27921136). The primary alcohol formed at C-12 is finally oxidized by the short-chain alcohol dehydrogenase prx4 that forms PR-toxin (PubMed:16345540, PubMed:24239699).
  Evidence for the pathway: experimental (PMID:15186158, PMID:8440737)
